Target: hsa-miR-28-3p
Organism: Homo sapiens
Identifier: MIMAT0004502

Regulation collected from pathway and interaction resources:
MYC (Myc proto-oncogene protein) represses transcription of hsa-miR-28-3p [TransmiR; PMID 24843176]